EC 3.2.1.132: chitosanase (BRENDA) (part 2 of 7)
Reaction: Endohydrolysis of beta-(1->4)-linkages between D-glucosamine residues in a partly acetylated chitosan

Eom, T.K.; Lee, K.M. Characteristics of chitosanases from Aspergillus fumigatus KB-1 (2003), Arch. Pharm. Res., 26, 1036-1041.
Organisms: Aspergillus fumigatus, Aspergillus fumigatus KB-1
Protein: KB-1 [Aspergillus fumigatus, Aspergillus fumigatus KB-1]
Natural substrates and products: chitosan + H2O -> ? [Aspergillus fumigatus, Aspergillus fumigatus KB-1]
Substrates and products: chitosan + H2O -> ? (product: chitosanase I produced glucosamine, chitosanase II produced chitooligosaccharides) [Aspergillus fumigatus, Aspergillus fumigatus KB-1]
Inhibitors (-): Bi2+ (48% inhibition of chitosanase I) [Aspergillus fumigatus]; Cu2+ (59% inhibition of chitosanase I and 48% inhibition of chitosanase II) [Aspergillus fumigatus]; Fe2+ (50% inhibition of chitosanase I) [Aspergillus fumigatus]; Fe3+ (49% inhibition of chitosanase I) [Aspergillus fumigatus]; Hg2+ (81% inhibition of chitosanase I and 80% inhibition of chitosanase II) [Aspergillus fumigatus]; Mn2+ (42% inhibition of chitosanase I) [Aspergillus fumigatus]; Mo2+ (94% inhibition of chitosanase I and 88% inhibition of chitosanase II) [Aspergillus fumigatus]; Pb2+ (69% inhibition of chitosanase I) [Aspergillus fumigatus]
Molecular weight: 23380 Da (mass spectrometry, chitosanase II) [Aspergillus fumigatus]; 111200 Da (mass spectrometry, chitosanase I) [Aspergillus fumigatus]
pH optimum: 5.5 (chitosanase II) [Aspergillus fumigatus]; 6.5 (chitosanase I) [Aspergillus fumigatus]
pH range: 3.5-8.5 (chitosanase II) [Aspergillus fumigatus]
Temperature optimum: 60 °C (chitosanase I) [Aspergillus fumigatus]; 70 °C (chitosanase II) [Aspergillus fumigatus]
Temperature range: 60 °C (chitosanase II) [Aspergillus fumigatus]
Thermal stability: 10 °C (most stable at 10°C, stability of chitosanase I droppes at higher temperatures and most activity is lost above 60°C) [Aspergillus fumigatus]

Zhang, X.Y.; Dai, A.L.; Zhang, X.K.; Kuroiwa, K.; Kodaira, R.; Shimosaka, M.; Okazaki, M. Purification and characterization of chitosanase and exo-beta-D-glucosaminidase from a Koji mold, Aspergillus oryzae IAM2660 (2000), Biosci. Biotechnol. Biochem., 64, 1896-1902.
Organisms: Aspergillus oryzae, Aspergillus oryzae IAM2660
Protein: IAM2660 [Aspergillus oryzae, Aspergillus oryzae IAM2660]
Natural substrates and products: chitosan + H2O -> ? [Aspergillus oryzae, Aspergillus oryzae IAM2660]
Substrates and products: chitosan + H2O -> ? (enzyme I prefers chitosan with 30% acetylation, but enzyme II mostly effects chitosan without acetylation) [Aspergillus oryzae, Aspergillus oryzae IAM2660]
Specific activity: 17.2 µmol/min/mg (enzyme I after after Sephadex G-100 chromatography) [Aspergillus oryzae]; 38.8 µmol/min/mg (enzyme II after after Sephadex G-100 chromatography) [Aspergillus oryzae]
Localisation: extracellular [Aspergillus oryzae]
Subunits: x * 135000, SDS-PAGE, enzyme II [Aspergillus oryzae]; x * 40000, SDS-PAGE, enzyme I [Aspergillus oryzae]
Molecular weight: 40000 Da (x * 40000, SDS-PAGE, enzyme I) [Aspergillus oryzae]; 135000 Da (x * 135000, SDS-PAGE, enzyme II) [Aspergillus oryzae]

Piza, F.A.T.; Siloto, A.P.; Carvalho, C.V.; Franco, T.T. Production, characterization and purification of chitosanase from Bacillus cereus (1999), Braz. J. Chem. Engin., 16, 185-192.
Organisms: Bacillus cereus
Natural substrates and products: chitosan + H2O -> ?
Subunits: x * 47000, SDS-PAGE
Molecular weight: 47000 Da (x * 47000, SDS-PAGE)
pH optimum: 5.8
Temperature optimum: 54 °C
pI: 8.8 (isoelectric focalization)
pH stability: 7 (drastical decrease in activity at pH 7)

Kurakake, M.; Yo-u, S.; Nakagawa, K.; Sugihara, M.; Komaki, T. Properties of chitosanase from Bacillus cereus S1 (2000), Curr. Microbiol., 40, 6-9.
Organisms: Bacillus cereus, Bacillus cereus S1
Protein: S1 [Bacillus cereus, Bacillus cereus S1]
Natural substrates and products: chitosan + H2O -> ? [Bacillus cereus, Bacillus cereus S1]
Substrates and products: carboxymethylcellulose + H2O -> ? [Bacillus cereus, Bacillus cereus S1]; chitohexaose + H2O -> ? [Bacillus cereus]; chitopentaose + H2O -> ? [Bacillus cereus, Bacillus cereus S1]; chitosan + H2O -> ? (product: products from 100% deacetylated chitosan are chitobiose: 27.2%, chitotriose: 40.6% and chitotetraose: 32.2%) [Bacillus cereus, Bacillus cereus S1]; chitotetraose + H2O -> 2 chitobiose [Bacillus cereus, Bacillus cereus S1]
Specific activity: 196 µmol/min/mg (after purification on Super Q Toyopearl) [Bacillus cereus]
Subunits: x * 45000, SDS-PAGE [Bacillus cereus]
Molecular weight: 45000 Da (x * 45000, SDS-PAGE) [Bacillus cereus]
pH optimum: 6 [Bacillus cereus]
Temperature optimum: 60 °C [Bacillus cereus]
pH stability: 6-11 (stable for 60 min at 40°C) [Bacillus cereus]

Saito, J.; Kita, A.; Higuchi, Y.; Nagata, Y.; Ando, A.; Miki, K. Crystal structure of chitosanase from Bacillus circulans MH-K1 at 1.6-A resolution and its substrate recognition mechanism (1999), J. Biol. Chem., 274, 30818-30825.
Organisms: Niallia circulans, Niallia circulans MH-K1
Protein: csn (P33673) (MH-K1) [Niallia circulans, Niallia circulans MH-K1]
Localisation: extracellular [Niallia circulans]
Molecular weight: 29020 Da [Niallia circulans]
Crystal structure: sitting drop vapour diffusion method at 20°C, orthorhombic space group P21212, two globular upper and lower domains which generate the active site cleft for the substrate binding [Niallia circulans]

Yoon, H.G.; Kim, H.Y.; Kim, H.K.; Hong, B.S.; Shin, D.H.; Cho, H.Y. Thermostable chitosanase from Bacillus sp. strain CK4: its purification, characterization, and reaction patterns (2001), Biosci. Biotechnol. Biochem., 65, 802-809.
Organisms: Bacillus sp. (in: Bacteria), Bacillus sp. (in: Bacteria) CK4, Bacillus sp. (in: Bacteria) K-1
Protein: K-1; CK4 [Bacillus sp. (in: Bacteria)]; CK4 [Bacillus sp. (in: Bacteria) CK4]; K-1 [Bacillus sp. (in: Bacteria) K-1]
Natural substrates and products: chitosan + H2O -> ? [Bacillus sp. (in: Bacteria), Bacillus sp. (in: Bacteria) K-1, Bacillus sp. (in: Bacteria) CK4]
Substrates and products: chitosan + H2O -> ? (enzyme degrades soluble and colloidal chitosan) [Bacillus sp. (in: Bacteria), Bacillus sp. (in: Bacteria) K-1, Bacillus sp. (in: Bacteria) CK4]; glycol chitosan + H2O -> ? [Bacillus sp. (in: Bacteria), Bacillus sp. (in: Bacteria) K-1, Bacillus sp. (in: Bacteria) CK4]
Metals and ions: Co2+ (activity increases about 2.5fold by the addition of 10 mM Co2+) [Bacillus sp. (in: Bacteria)]; Mn2+ (activity increases about 1.4fold by the addition of 10 mM Mn2+) [Bacillus sp. (in: Bacteria)]
Inhibitors (-): Cu2+ [Bacillus sp. (in: Bacteria)]
Specific activity: 126 µmol/min/mg (after TSK-gel HW-55F gel filtration) [Bacillus sp. (in: Bacteria)]
Subunits: monomer (1 * 29000, SDS-PAGE) [Bacillus sp. (in: Bacteria)]
Molecular weight: 29000 Da [Bacillus sp. (in: Bacteria)]
pH optimum: 6.5 [Bacillus sp. (in: Bacteria)]
Temperature optimum: 60 °C [Bacillus sp. (in: Bacteria)]
Thermal stability: 70 °C (stable for 60 min) [Bacillus sp. (in: Bacteria)]; 80 °C (stable for 30 min) [Bacillus sp. (in: Bacteria)]
Stability: quite stable in 5% SDS [Bacillus sp. (in: Bacteria)]; resistant to 6 M urea or 2 M guanidine HCl at 37°C for 30 min [Bacillus sp. (in: Bacteria)]
Organic solvents: Ethanol [Bacillus sp. (in: Bacteria)]
Purification: CK4 [Bacillus sp. (in: Bacteria)]

Jo, Y.Y.; Jo, K.J.; Jin, Y.L.; Kim, K.Y.; Shim, J.H.; Kim, Y.W.; Park, R.D. Characterization and kinetics of 45 kDa chitosanase from Bacillus sp. P16 (2003), Biosci. Biotechnol. Biochem., 67, 1875-1882.
Organisms: Bacillus sp. (in: Bacteria), Bacillus sp. (in: Bacteria) K-1, Bacillus sp. (in: Bacteria) P16
Protein: K-1; P16 [Bacillus sp. (in: Bacteria)]; K-1 [Bacillus sp. (in: Bacteria) K-1]; P16 [Bacillus sp. (in: Bacteria) P16]
Natural substrates and products: chitosan + H2O -> ? [Bacillus sp. (in: Bacteria), Bacillus sp. (in: Bacteria) K-1, Bacillus sp. (in: Bacteria) P16]
Substrates and products: carboxymethylcellulose + H2O -> ? [Bacillus sp. (in: Bacteria), Bacillus sp. (in: Bacteria) K-1, Bacillus sp. (in: Bacteria) P16]
Metals and ions: K+ (slight activation) [Bacillus sp. (in: Bacteria)]
Inhibitors (-): 2-Hydroxy-5-nitrobenzylbromide [Bacillus sp. (in: Bacteria)]; Ag+ [Bacillus sp. (in: Bacteria)]; Chloramine T [Bacillus sp. (in: Bacteria)]; Cu2+ [Bacillus sp. (in: Bacteria)]; glucosamine [Bacillus sp. (in: Bacteria)]; Hg2+ [Bacillus sp. (in: Bacteria)]; N-bromosuccinimide [Bacillus sp. (in: Bacteria)]; Pb2+ [Bacillus sp. (in: Bacteria)]; Sn2+ [Bacillus sp. (in: Bacteria)]
KM: 0.52 mg/ml with 20.2% acetylated chitosan as substrate [Bacillus sp. (in: Bacteria)]
Localisation: extracellular [Bacillus sp. (in: Bacteria)]
Subunits: monomer (1 * 45000, SDS-PAGE) [Bacillus sp. (in: Bacteria)]
Molecular weight: 42000 Da (gel filtration) [Bacillus sp. (in: Bacteria)]; 45000 Da (1 * 45000, SDS-PAGE) [Bacillus sp. (in: Bacteria)]
pH optimum: 5.5 [Bacillus sp. (in: Bacteria)]
pH range: 4.5-10 [Bacillus sp. (in: Bacteria)]
Temperature optimum: 60 °C [Bacillus sp. (in: Bacteria)]
Stability: acetone, n-butanol and ethylacetate rapidly denature the enzyme [Bacillus sp. (in: Bacteria)]
Organic solvents: DMSO (relativly stable at the concentration of 30% at 37°C for 30 min) [Bacillus sp. (in: Bacteria)]; Ethanol (relative stable at the concentration of 30% at 37°C for 30 min) [Bacillus sp. (in: Bacteria)]; Methanol (relative stable at the concentration of 30% at 37°C for 30 min) [Bacillus sp. (in: Bacteria)]
Purification: P16 [Bacillus sp. (in: Bacteria)]

Aktuganov, G.E.; Shirokov, A.V.; Melent'ev, A.I. Isolation and characterization of chitosanase from the strain Bacillus sp. 739 (2003), Appl. Biochem. Microbiol., 39, 469-474.
Organisms: Bacillus sp. (in: Bacteria), Bacillus sp. (in: Bacteria) 739, Bacillus sp. (in: Bacteria) K-1
Protein: K-1; 739 [Bacillus sp. (in: Bacteria)]; 739 [Bacillus sp. (in: Bacteria) 739]; K-1 [Bacillus sp. (in: Bacteria) K-1]
Natural substrates and products: chitosan + H2O -> ? [Bacillus sp. (in: Bacteria), Bacillus sp. (in: Bacteria) K-1, Bacillus sp. (in: Bacteria) 739]
KM: 25 mg/ml with colloidal chitosane as substrate [Bacillus sp. (in: Bacteria)]
Specific activity: 2.62 µmol/min/mg (after Toyopearl HW-50 chromatography) [Bacillus sp. (in: Bacteria)]
Subunits: x * 46000 [Bacillus sp. (in: Bacteria)]
Molecular weight: 46000 Da (x * 46000) [Bacillus sp. (in: Bacteria)]
pH optimum: 6-6.5 [Bacillus sp. (in: Bacteria)]
Temperature optimum: 45-55 °C [Bacillus sp. (in: Bacteria)]
Thermal stability: 50 °C (half-maximum inactivation after 1 h) [Bacillus sp. (in: Bacteria)]; 60 °C (loss of 75% activity after 15 min) [Bacillus sp. (in: Bacteria)]; 70 °C (loss of 95% activity after 15 min) [Bacillus sp. (in: Bacteria)]
Purification: 739 [Bacillus sp. (in: Bacteria)]

Chiang, C.L.; Chang, C.T.; Sung, H.Y. Purification and properties of chitosanase from a mutant of Bacillus subtilis IMR-NK1 (2003), Enzyme Microb. Technol., 32, 260-267.
Organisms: Bacillus subtilis, Bacillus subtilis IMR-NK1
Protein: IMR-NK1 [Bacillus subtilis, Bacillus subtilis IMR-NK1]
Natural substrates and products: chitosan + H2O -> ? [Bacillus subtilis, Bacillus subtilis IMR-NK1]
Substrates and products: chitosan + H2O -> ? (degrades 60-94% deacetylated chitosan most effectively; product: end products of chitosan hydrolysis are chitobiose, chitotetraose and some chitooligosaccharides with a longer chain length) [Bacillus subtilis, Bacillus subtilis IMR-NK1]; colloidal chitin + H2O -> ? [Bacillus subtilis, Bacillus subtilis IMR-NK1]; glycol chitosan + H2O -> ? [Bacillus subtilis, Bacillus subtilis IMR-NK1]
Inhibitors (-): Hg2+ [Bacillus subtilis]; N-bromosuccinimide [Bacillus subtilis]; p-hydroxymercuribenzoic acid [Bacillus subtilis]
Specific activity: 2819 µmol/min/mg (after DEAE-Sephacel ion exchange chromatography) [Bacillus subtilis]
Subunits: monomer (1 * 41000, SDS-PAGE) [Bacillus subtilis]
Molecular weight: 36000 Da (gel filtration) [Bacillus subtilis]; 41000 Da (1 * 41000, SDS-PAGE) [Bacillus subtilis]
pH optimum: 4 [Bacillus subtilis]
Temperature optimum: 45 °C [Bacillus subtilis]
pH stability: 5-9 (stable at 25°C for 1 h) [Bacillus subtilis]
Thermal stability: 30 °C (rather stable for 20 min) [Bacillus subtilis]; 40 °C (rather stable for 20 min) [Bacillus subtilis]; 45 °C (gradual inactivation of the enzyme) [Bacillus subtilis]; 50 °C (gradual inactivation of the enzyme) [Bacillus subtilis]; 55 °C (significant loss in activity) [Bacillus subtilis]

Colomer-Pallas, A.; Pereira, Y.; Petit-Glatron, M.F.; Chambert, R. Calcium triggers the refolding of Bacillus subtilis chitosanase (2003), Biochem. J., 369, 731-738.
Organisms: Bacillus subtilis, Bacillus subtilis GM9804
Protein: GM9804 [Bacillus subtilis, Bacillus subtilis GM9804]
Natural substrates and products: chitosan + H2O -> ? [Bacillus subtilis, Bacillus subtilis GM9804]
Metals and ions: Ca2+ (influences folding an stability of newly translocated protein, one weak Ca2+-binding site with a KA of 300 M-1) [Bacillus subtilis]
Localisation: extracellular [Bacillus subtilis]
Stability: heat treatment leads at a concentration of 0.0106 mM protein at 75°C to a irreversible unfolding, but this is reversible when the protein concentation is 20 times lower [Bacillus subtilis]; unfolding and refolding kinetics with urea are both monophasic half-life for unfolding in 6 M urea is 78.8 s and in 1.75 M urea 73.7 s [Bacillus subtilis]

Pozo, M.J.; Azcon-Aguilar, C.; Dumas-Gaudot, E.; Barea, J.M. Chitosanase and chitinase activities in tomato roots during interactions with arbuscular mycorrhizal fungi or Phytophthora parasitica (1998), J. Exp. Bot., 49, 1729-1739.
Organisms: Solanum lycopersicum
Protein: roots colonized by Glomus mosseae or Glomus intraradices
Natural substrates and products: chitosan + H2O -> ?
Source tissue: root (colonized by Glomus mosseae or Glomus intraradices)
Subunits: x * 20000, SDS-PAGE, in roots infected either with Glomus mosseae or Glomus intraradices
Molecular weight: 20000 Da (x * 20000, SDS-PAGE, in roots infected either with Glomus mosseae or Glomus intraradices)
pI: 3.5 (isoelectric focusing, in plants infected either with Glomus mosseae or Glomus intraradices)

Tremblay, H.; Yamaguchi, T.; Fukamizo, T.; Brzezinski, R. Mechanism of chitosanase-oligosaccharide interaction: subsite structure of Streptomyces sp. N174 chitosanase and the role of Asp57 carboxylate (2001), J. Biochem., 130, 679-686.
Organisms: Streptomyces sp.
Protein: N174
Substrates and products: chitohexaose + H2O -> ?
Variants: D57A (0.5% activity of wild-type enzyme, less stable to temperature); D57N (72% activity of wild-type enzyme)
Cloning: expression in Streptomyces lividans TK24

Fukamizo, T.; Brzezinski, R. Chitosanase from Streptomyces sp. strain N174: a comparative review of its structure and function (1997), Biochem. Cell Biol., 75, 687-696.
Organisms: Streptomyces sp.
Variants: D37E relative activity to wild-type enzyme is 20-90%; D37N relative activity to wild-type enzyme is 20-90%; D40G relative activity to wild-type enzyme is 0.02-0.8%; D40N relative activity to wild-type enzyme is 0.02-0.8%; D6N relative activity to wild-type enzyme is 20-90%; E22A relative activity to wild-type enzyme is 0.02-0.8%; E22D relative activity to wild-type enzyme is 0.02-0.8%; E22Q relative activity to wild-type enzyme is 0.02-0.8%; E36Q relative activity to wild-type enzyme is 20-90%; R205A relative activity to wild-type enzyme is 0.1-0.2%; R205H relative activity to wild-type enzyme is 0.1-0.2%; R205Y relative activity to wild-type enzyme is 0.1-0.2%; W101F no effect to the activity in hydrolysing chitohexaose, but just 70-90% activity against 30% acetylated chitosan in contrast to the wild-type enzyme; W227F no effect to the activity in hydrolysing chitohexaose, but just 70-90% activity against 30% acetylated chitosan in contrast to the wild-type enzyme; W28F no effect to the activity in hydrolysing chitohexaose, but just 70-90% activity against 30% acetylated chitosan in contrast to the wild-type enzyme
Crystal structure: the substrate binding cleft is composed of six monosaccharide binding subsites
Cloning: expression in Streptomyces lividans TK24
Organism: N174

Fukamizo, T.; Honda, Y.; Goto, S.; Boucher, I.; Brzezinski, R. Reaction mechanism of chitosanase from Streptomyces sp. N174 (1995), Biochem. J., 311, 377-383.
Organisms: Streptomyces sp.
Protein: N174
Substrates and products: chitohexaose + H2O -> ?; chitopentaose + H2O -> ?; chitotetraose + H2O -> 2 chitobiose
Specific activity: 58.9 µmol/min/mg (Bio-Gel A eluate of the recombinant protein)
Cloning: expression in Streptomyces lividans TK24
Purification: recombinant protein

Honda, Y.; Fukamizo, T.; Okajima, T.; Goto, S.; Boucher, I.; Brzezinski, R. Thermal unfolding of chitosanase from Streptomyces sp. N174: role of tryptophan residues in the protein structure stabilization (1999), Biochim. Biophys. Acta, 1429, 365-376.
Organisms: Streptomyces sp.
Protein: csn (P33665) (N174)
Substrates and products: 30% N-acetylated chitosan + H2O -> ?
kcat: 38.4 s-1 for 30% N-acetylated chitosan (40°C, pH 5.5, W227F); 42.1 s-1 for 30% N-acetylated chitosan (40°C, pH 5.5, W28F/W101F); 45.1 s-1 for 30% N-acetylated chitosan (40°C, pH 5.5, W101F); 50.1 s-1 for 30% N-acetylated chitosan (40°C, pH 5.5, W28F); 71.4 s-1 for 30% N-acetylated chitosan (40°C, pH 5.5, wild-type)
Variants: W101F (decreased midpoint temperature by about 7°C); W227F (decreased midpoint temperature by about 7°C); W28F (decreased midpoint temperature by about 7°C); W28F/W101F (decreased midpoint temperature by about 11°C)
Cloning: expression in Streptomyces lividans TK24
Purification: recombinant protein

Honda, Y.; Kirihata, M.; Fukamizo, T.; Kaneko, S.; Tokuyasu, K.; Brzezinski, R. Chitosanase-catalyzed hydrolysis of 4-methylumbelliferyl beta-chitotrioside (1999), J. Biochem., 126, 470-474.
Organisms: Streptomyces sp.
Protein: N174
Substrates and products: 4-methylumbelliferyl beta-chitotrioside + H2O -> 4-methylumbelliferone + chitotriose + chitobiose + 4-methylumbelliferyl N-acetyl-beta-D-glucosaminide
KM: 0.21 mM for 4-methylumbelliferyl beta-chitotrioside (40°C, pH 5.5); 2.9 mM for chitohexaose (40°C, pH 5.5)
kcat: 0.000081 s-1 for 4-methylumbelliferyl beta-chitotrioside (40°C, pH 5.5); 107 s-1 for chitohexaose (40°C, pH 5.5)

Fu, J.Y.; Wu, S.M.; Chang, C.T.; Sung, H.Y. Characterization of three chitosanase isozymes isolated from a commercial crude porcine pepsin preparation (2003), J. Agric. Food Chem., 51, 1042-1048.
Organisms: Macrotermes estherae, Sus scrofa
Protein: workers, soldiers, males, winged females [Macrotermes estherae]
Natural substrates and products: chitosan + H2O -> ? [Sus scrofa, Macrotermes estherae]
Substrates and products: chitosan + H2O -> ? (most effective with 68-88% deacetylated chitosan as substrate) [Sus scrofa]; N,N'',N'''-triacetylchitotriose + H2O -> ? [Sus scrofa]
KM: KM is 5.2 mg/ml for PSC-I, 4 mg/ml for PSC-II and 5.6 mg/ml for PSC-III [Sus scrofa]
kcat: 2.3 s-1 for chitosan (40°C, pH 4, isoform PSC-II) [Sus scrofa]; 5.9 s-1 for chitosan (40°C, pH 4, isoform PSC-I) [Sus scrofa]; 6.2 s-1 for chitosan (40°C, pH 4, isoform PSC-III) [Sus scrofa]
Specific activity: 489.8 µmol/min/mg (isoenzyme PSC-II) [Sus scrofa]; 733.5 µmol/min/mg (isoenzyme PSC-III) [Sus scrofa]; 742.6 µmol/min/mg (isoenzyme PSC-I) [Sus scrofa]
Source tissue: in crude pepsin preparation [Sus scrofa]
Subunits: monomer (1 * 40000, SDS-PAGE) [Sus scrofa]
Molecular weight: 31000 Da (enzyme from males and winged females) [Macrotermes estherae]; 35000 Da (enzyme from soldiers) [Macrotermes estherae]; 37500 Da (gel filtration, isoform PSC-I) [Sus scrofa]; 40000 Da (enzyme from workers) [Macrotermes estherae]; 40000 Da (1 * 40000, SDS-PAGE) [Sus scrofa]; 40600 Da (gel filtration, isoform PSC-II) [Sus scrofa]; 43700 Da (gel filtration, isoform PSC-III) [Sus scrofa]
pH optimum: 4 (isoenzyme PSC-III) [Sus scrofa]; 4.9 (enzyme from males) [Macrotermes estherae]; 5 (isoenzymes PSC-I and PSC-II) [Sus scrofa]; 5.3 (enzyme from winged females) [Macrotermes estherae]; 5.8 (enzyme from soldiers) [Macrotermes estherae]; 6.2 (enzyme from workers) [Macrotermes estherae]
pH range: 6-9 (isoenzyme PSC-III is stable in this range) [Sus scrofa]
Temperature optimum: 23-25 °C (enzyme from soldiers) [Macrotermes estherae]; 24 °C (enzyme from males) [Macrotermes estherae]; 24-26 °C (enzyme from workers) [Macrotermes estherae]; 25 °C (enzyme from winged females) [Macrotermes estherae]; 30 °C (PSC-III) [Sus scrofa]; 40 °C (PSC-I and PSC-II) [Sus scrofa]
pI: 4.4 (isoelectrofocusing, PSC-III) [Sus scrofa]; 4.6-4.7 (isoelectrofocusing, PSC-II) [Sus scrofa]; 4.9 (isoelectrofocusing, PSC-I) [Sus scrofa]
pH stability: 3-7 (isoenzyme PSC-II is stable in this range) [Sus scrofa]; 5-8 (isoenzyme PSC-I is stable in this range) [Sus scrofa]
Thermal stability: 20-70 °C (all three isoforms are stable in this range for 30 min) [Sus scrofa]

Park, P.J.; Kim, S.K. Purification and characterization of chitosanase from bullfrog, Rana catesbeiana Shaw (2002), Adv. Chitin Sci., 5, 422-424.
Organisms: Lithobates catesbeianus
Metals and ions: Ag+ (activation); Cu2+ (activation)
Inhibitors (-): Ba2+
KM: KM is 1.25 mg/ml
Source tissue: liver
pH optimum: 4
Temperature optimum: 37 °C
pH stability: 3-7
Thermal stability: 50 °C (stable below)

Sakai, H.; Yamashita, K.; Kusaoke, H. Purification and mode of action of a chitosanase from the alpine bacterium, strain YSK-28 (2002), Adv. Chitin Sci., 6, 295-296.
Organisms: alpine bacterium, alpine bacterium YSK-28
Natural substrates and products: chitosan + H2O -> ? [alpine bacterium, alpine bacterium YSK-28]
Substrates and products: chitosan + H2O -> ? (most effective with 70% deacetylated chitosan as substrate) [alpine bacterium, alpine bacterium YSK-28]
Thermal stability: 50 °C (active below 50°C) [alpine bacterium]

Mitsutomi, M.; Tanabe, T.; Morinaga, K.; Tokunaga, E. Characteristics of family 5 chitosanases from Streptomyces griseus HUT6037 (2002), Adv. Chitin Sci., 6, 269-270.
Organisms: Streptomyces griseus, Streptomyces griseus HUT6037
Protein: HUT6037 [Streptomyces griseus, Streptomyces griseus HUT6037]
Natural substrates and products: chitosan + H2O -> ? [Streptomyces griseus, Streptomyces griseus HUT6037]
Molecular weight: 34000 Da [Streptomyces griseus]
pH optimum: 6 [Streptomyces griseus]

Marcotte, E.M.; Monzingo, A.F.; Ernst, S.R.; Brzezinski, R.; Robertus, J.D. X-ray structure of an anti-fungal chitosanase from streptomyces N174 (1996), Nat. Struct. Biol., 3, 155-162.
Organisms: Streptomyces sp.
Organism: N174

Moder, W.; Bunk, A.; Albrecht, A.; Doostdar, H.; Niedz, R.P.; McDonald, R.E.; Mayer, R.T.; Osswald, W.F. Characterization of acidic chitinases from culture medium of sweet orange callus tissue (1999), J. Plant Physiol., 154, 296-301.
Organisms: Aspergillus fumigatus, Aspergillus fumigatus KH-94
Protein: KH-94 [Aspergillus fumigatus, Aspergillus fumigatus KH-94]
Natural substrates and products: chitosan + H2O -> ? [Aspergillus fumigatus, Aspergillus fumigatus KH-94]
Substrates and products: chitobiose + H2O -> glucosamine (chitosanase II) [Aspergillus fumigatus]; chitohexaose + H2O -> ? (chitosanase I) [Aspergillus fumigatus, Aspergillus fumigatus KH-94]; chitopentaose + H2O -> ? (chitosanase I) [Aspergillus fumigatus, Aspergillus fumigatus KH-94]; glycol chitosan + H2O -> ? [Aspergillus fumigatus, Aspergillus fumigatus KH-94]
Metals and ions: Mn2+ (increases the activities of both isoforms) [Aspergillus fumigatus]
Inhibitors (-): Cu2+ [Aspergillus fumigatus]; Hg2+ [Aspergillus fumigatus]
Molecular weight: 22500 Da (chitosanase I) [Aspergillus fumigatus]; 108000 Da (chitosanase II) [Aspergillus fumigatus]
pH optimum: 4.5-5.5 (chitosanase II) [Aspergillus fumigatus]; 5.5 (chitosanase I) [Aspergillus fumigatus]
Temperature optimum: 50-60 °C (chitosanase II) [Aspergillus fumigatus]; 70-80 °C (chitosanase I) [Aspergillus fumigatus]
pI: 4.8 (chitosanase II) [Aspergillus fumigatus]; 7.3-7.4 (chitosanase I) [Aspergillus fumigatus]

Fukamizo, T.; Yamaguchi, T.; Tremblay, H.; Brzezinski, R. Substrate binding mechanism of chitosanase from Streptomyces sp. N174 (2000), Adv. Chitin Sci., 4, 575-581.
Organisms: Streptomyces sp.
Protein: N174
Natural substrates and products: chitosan + H2O -> ?
Variants: D57A (reduced activity towards chitohexaose to 0.48% of that of wild-type)

Lee, H.W.; Choi, J.W.; Han, D.P.; Park, M.J.; Lee, N.W.; Yi, D.H. Purification and characteristics of chitosanase from Bacillus sp. HW-002 (1996), J. Microbiol. Biotechnol., 6, 19-25.
Organisms: Bacillus sp. (in: Bacteria), Bacillus sp. (in: Bacteria) HW-002, Bacillus sp. (in: Bacteria) K-1
Protein: K-1; HW-002 [Bacillus sp. (in: Bacteria)]; HW-002 [Bacillus sp. (in: Bacteria) HW-002]; K-1 [Bacillus sp. (in: Bacteria) K-1]
Natural substrates and products: chitosan + H2O -> ? [Bacillus sp. (in: Bacteria), Bacillus sp. (in: Bacteria) HW-002, Bacillus sp. (in: Bacteria) K-1]
Subunits: monomer (1 * 46000, SDS-PAGE) [Bacillus sp. (in: Bacteria)]
Molecular weight: 23000 Da (gel filtration) [Bacillus sp. (in: Bacteria)]; 46000 Da (1 * 46000, SDS-PAGE) [Bacillus sp. (in: Bacteria)]
pH optimum: 5.5-6 [Bacillus sp. (in: Bacteria)]
Temperature optimum: 65 °C [Bacillus sp. (in: Bacteria)]
pH stability: 5 (most stable at this pH) [Bacillus sp. (in: Bacteria)]
Thermal stability: 45 °C (stable for 1 h) [Bacillus sp. (in: Bacteria)]
Purification: HW-002 [Bacillus sp. (in: Bacteria)]

Shimosaka, M.; Fukumori, Y.; Zhang, X.Y.; He, N.J.; Kodaira, R.; Okazaki, M. Molecular cloning and characterization of a chitosanase from the chitosanolytic bacterium Burkholderia gladioli strain CHB101 (2000), Appl. Microbiol. Biotechnol., 54, 354-360.
Organisms: Burkholderia gladioli, Burkholderia gladioli CHB101
Natural substrates and products: chitosan + H2O -> ? [Burkholderia gladioli, Burkholderia gladioli CHB101]
Substrates and products: chitosan + H2O -> ? (most effective with 70-100% deacetylated chitosan as substrate) [Burkholderia gladioli, Burkholderia gladioli CHB101]
Molecular weight: 28000 Da [Burkholderia gladioli]

Somashekar, D.; Joseph, R. Chitosanases-properties and applications: a review (1996), Biores. Technol., 55, 35-45.
Organisms: Amycolatopsis orientalis, Amycolatopsis sp., Amylomyces rouxii, Bacillus licheniformis, Enterobacter sp., Fusarium solani, Myxobacter sp. AL-1, Priestia megaterium, Rhodotorula toruloides, Streptomyces griseus, Talaromyces islandicus, Bacillus sp. (in: Bacteria), Bacillus sp. (in: Bacteria) K-1, Bacillus sp. (in: Bacteria) No. 7-M, Bacillus sp. (in: Bacteria) PI-7S, Bacillus sp. (in: Bacteria) R-4, Niallia circulans, Niallia circulans MH-K1, Pseudomonas sp., Pseudomonas sp. H-14, Streptomyces sp., Streptomyces sp. No. 6
Protein: K-1; PI-7S; R-4; No. 7-M [Bacillus sp. (in: Bacteria)]; K-1 [Bacillus sp. (in: Bacteria) K-1]; No. 7-M [Bacillus sp. (in: Bacteria) No. 7-M]; PI-7S [Bacillus sp. (in: Bacteria) PI-7S]; R-4 [Bacillus sp. (in: Bacteria) R-4]; MH-K1 [Niallia circulans, Niallia circulans MH-K1]; H-14 [Pseudomonas sp., Pseudomonas sp. H-14]; N174; No. 6 [Streptomyces sp.]; No. 6 [Streptomyces sp. No. 6]
Natural substrates and products: chitosan + H2O -> ? [Priestia megaterium, Pseudomonas sp., Bacillus sp. (in: Bacteria), Bacillus licheniformis, Niallia circulans, Streptomyces griseus, Rhodotorula toruloides, Streptomyces sp., Enterobacter sp., Fusarium solani, Amylomyces rouxii, Talaromyces islandicus, Amycolatopsis orientalis, Amycolatopsis sp., Myxobacter sp. AL-1, Bacillus sp. (in: Bacteria) R-4, Streptomyces sp. No. 6, Bacillus sp. (in: Bacteria) K-1, Pseudomonas sp. H-14, Bacillus sp. (in: Bacteria) PI-7S, Niallia circulans MH-K1, Bacillus sp. (in: Bacteria) No. 7-M]
Substrates and products: carboxymethylcellulose + H2O -> ? [Priestia megaterium, Bacillus sp. (in: Bacteria), Streptomyces griseus, Fusarium solani, Myxobacter sp. AL-1, Bacillus sp. (in: Bacteria) R-4, Bacillus sp. (in: Bacteria) K-1, Bacillus sp. (in: Bacteria) PI-7S, Bacillus sp. (in: Bacteria) No. 7-M]; chitin + H2O -> ? [Priestia megaterium]; colloidal chitin + H2O -> ? [Enterobacter sp., Amylomyces rouxii]; glycol chitin + H2O -> ? [Enterobacter sp., Fusarium solani]
Metals and ions: Ca2+ [Amylomyces rouxii, Talaromyces islandicus]; K+ [Bacillus sp. (in: Bacteria)]; K+ (activates enzyme A) [Amylomyces rouxii]; Mn2+ [Bacillus sp. (in: Bacteria), Rhodotorula toruloides]
Activators (+): Chelating agents (especially EDTA, activate) [Bacillus sp. (in: Bacteria)]
Inhibitors (-): acetate (enzyme A, enzyme B is not affected) [Amylomyces rouxii]; Ag+ [Bacillus sp. (in: Bacteria), Myxobacter sp. AL-1, Streptomyces griseus]; Cd2+ [Myxobacter sp. AL-1]; Cu2+ (inhibition of chitosanase A and B) [Amylomyces rouxii]; Cu2+ [Bacillus sp. (in: Bacteria), Niallia circulans, Rhodotorula toruloides, Streptomyces griseus, Talaromyces islandicus]; Fe2+ [Bacillus sp. (in: Bacteria), Streptomyces griseus]; Hg2+ [Amycolatopsis sp., Bacillus sp. (in: Bacteria), Myxobacter sp. AL-1, Niallia circulans, Rhodotorula toruloides, Streptomyces griseus, Talaromyces islandicus]; Hg2+ (inhibition of chitosanase A and B) [Amylomyces rouxii]; Mn2+ (inhibition of chitosanase A and B) [Amylomyces rouxii]; monoiodoacetate [Bacillus sp. (in: Bacteria)]; N-bromosuccinimide [Amycolatopsis sp., Bacillus sp. (in: Bacteria), Rhodotorula toruloides]; Ni2+ [Bacillus sp. (in: Bacteria), Niallia circulans]; p-chloromercuribenzoate [Amycolatopsis sp., Bacillus sp. (in: Bacteria), Niallia circulans, Rhodotorula toruloides]; Pb2+ (inhibition of chitosanase A and B) [Amylomyces rouxii]; Pb2+ [Bacillus sp. (in: Bacteria)]; Sn2+ (inhibition of chitosanase A and B) [Amylomyces rouxii]; Sn2+ [Bacillus sp. (in: Bacteria)]; Zn2+ [Bacillus sp. (in: Bacteria), Myxobacter sp. AL-1, Niallia circulans]
KM: KM is 0.3 mg/ml [Myxobacter sp. AL-1]; KM is 2.1 mg/ml [Streptomyces griseus]; KM is 8.13 mg/ml for chitosanase A and 8.65 mg/ml for chitosanase B [Amylomyces rouxii]; 0.83 mg/ml chitosan [Rhodotorula toruloides]; 0.63 mg chitosan/ml [Niallia circulans]; KM is 0.82 mg/ml [Priestia megaterium]; 0.688 mg/ml chitosan, at pH 5.5 [Streptomyces sp.]; 1.4 mg/ml: 5% or 30% acetylated chitosan [Talaromyces islandicus]; 0.088 mg/ml chitosan [Streptomyces sp.]; KM is 33 mg/ml [Bacillus sp. (in: Bacteria)]
Specific activity: 2.76 µmol/min/mg [Streptomyces griseus]; 5.7 µmol/min/mg [Fusarium solani]; 5.84 µmol/min/mg [Enterobacter sp.]; 10 µmol/min/mg [Talaromyces islandicus]; 13.8 µmol/min/mg [Niallia circulans]; 35.61 µmol/min/mg [Bacillus sp. (in: Bacteria)]; 38.8 µmol/min/mg [Amycolatopsis sp.]; 42.7 µmol/min/mg [Amylomyces rouxii]; 51.8 µmol/min/mg [Pseudomonas sp.]; 59.8 µmol/min/mg [Streptomyces sp.]; 61.4 µmol/min/mg [Amycolatopsis orientalis]; 102.3 µmol/min/mg [Amylomyces rouxii]; 105 µmol/min/mg [Streptomyces sp.]; 154.8 µmol/min/mg [Priestia megaterium]; 160 µmol/min/mg [Niallia circulans]; 200 µmol/min/mg [Rhodotorula toruloides]; 319 µmol/min/mg [Bacillus sp. (in: Bacteria)]; 800 µmol/min/mg [Myxobacter sp. AL-1]
Subunits: x * 35000, SDS-PAGE [Pseudomonas sp., Streptomyces griseus]; x * 76000, SDS-PAGE [Amylomyces rouxii]; x * 50000, SDS-PAGE [Enterobacter sp.]; x * 26000, SDS-PAGE [Streptomyces sp., Amycolatopsis orientalis]; x * 31000, SDS-PAGE [Bacillus licheniformis]; x * 36000, SDS-PAGE [Fusarium solani]; x * 43000, enzyme B, SDS-PAGE [Priestia megaterium]; x * 29500, SDS-Page [Streptomyces sp.]; monomer (1 * 43000, SDS-PAGE) [Bacillus sp. (in: Bacteria)]; monomer (1 * 27000, SDS-PAGE) [Amycolatopsis sp.]; monomer (1 * 41000, SDS-PAGE) [Bacillus sp. (in: Bacteria)]; monomer (1 * 32000, SDS-PAGE) [Niallia circulans]
Molecular weight: 23000 Da (gel filtration) [Priestia megaterium, Bacillus sp. (in: Bacteria)]; 24000 Da (gel filtration) [Amycolatopsis orientalis]; 25000 Da (gel filtration) [Bacillus sp. (in: Bacteria)]; 26000 Da (gel filtration) [Bacillus licheniformis]; 26000 Da (x * 26000, SDS-PAGE) [Streptomyces sp., Amycolatopsis orientalis]; 27000 Da [Amycolatopsis sp.]; 27000 Da (gel filtration) [Niallia circulans]; 28900 Da (deduced from amino acid sequence) [Myxobacter sp. AL-1]; 29000 Da [Bacillus sp. (in: Bacteria)]; 29000 Da (gel filtration) [Streptomyces sp.]; 29500 Da (x * 29500, SDS-Page) [Streptomyces sp.]; 30000 Da (gel filtration) [Bacillus sp. (in: Bacteria), Talaromyces islandicus]; 31000 Da (gel filtration) [Bacillus sp. (in: Bacteria), Bacillus licheniformis]; 32000 Da (1 * 32000, SDS-PAGE) [Niallia circulans]; 35000 Da (x * 35000, SDS-PAGE) [Pseudomonas sp., Streptomyces griseus]; 36000 Da (x * 36000, SDS-PAGE) [Fusarium solani]; 41000 Da (1 * 41000, SDS-PAGE) [Bacillus sp. (in: Bacteria)]; 43000 Da (1 * 43000, SDS-PAGE) [Bacillus sp. (in: Bacteria)]; 43000 Da (x * 43000, enzyme B, SDS-PAGE) [Priestia megaterium]; 50000 Da (x * 50000, SDS-PAGE) [Enterobacter sp.]; 76000 Da (x * 76000, SDS-PAGE) [Amylomyces rouxii]; 100000 Da (gel filtration) [Rhodotorula toruloides]
pH optimum: 4 [Pseudomonas sp.]; 4.5 [Rhodotorula toruloides]; 4.5-7 [Niallia circulans]; 4.5-6.5 [Priestia megaterium, Streptomyces sp.]; 4.5-6 [Streptomyces sp., Talaromyces islandicus]; 5 [Bacillus sp. (in: Bacteria), Amylomyces rouxii, Myxobacter sp. AL-1]; 5-6 [Amycolatopsis orientalis]; 5.3 [Amycolatopsis sp.]; 5.5 [Bacillus sp. (in: Bacteria), Streptomyces sp.]; 5.5-6.9 [Bacillus sp. (in: Bacteria)]; 5.6 [Bacillus sp. (in: Bacteria), Fusarium solani]; 6 [Bacillus sp. (in: Bacteria), Streptomyces griseus]; 6.5 [Bacillus sp. (in: Bacteria), Niallia circulans, Streptomyces griseus]; 6.8 [Myxobacter sp. AL-1]; 7 [Enterobacter sp.]; 8 [Streptomyces griseus]
Temperature optimum: 30 °C [Pseudomonas sp.]; 37 °C [Bacillus sp. (in: Bacteria), Streptomyces griseus]; 40 °C [Bacillus sp. (in: Bacteria), Fusarium solani]; 45 °C [Rhodotorula toruloides, Talaromyces islandicus]; 50 °C [Priestia megaterium, Bacillus sp. (in: Bacteria), Niallia circulans, Streptomyces sp., Enterobacter sp., Amylomyces rouxii, Amycolatopsis orientalis]; 55 °C [Amylomyces rouxii, Amycolatopsis sp.]; 60 °C [Bacillus sp. (in: Bacteria), Niallia circulans, Streptomyces sp.]; 65 °C [Bacillus sp. (in: Bacteria), Streptomyces sp.]; 70 °C [Myxobacter sp. AL-1]
pI: 4 [Amycolatopsis orientalis]; 4.2 [Talaromyces islandicus]; 4.7-4.8 (chitosanase A) [Amylomyces rouxii]; 4.9 (chitosanase A) [Amylomyces rouxii]; 5.5 [Enterobacter sp.]; 7.5 [Streptomyces sp.]; 8.3 [Bacillus sp. (in: Bacteria)]; 8.8 [Amycolatopsis sp.]; 9.2 [Niallia circulans]; 9.7 [Streptomyces griseus]; 10.1 [Pseudomonas sp.]